Pathway: S-adenosyl-L-methionine biosynthesis
Organism: Blochmanniella floridana

Class: Amino-acid biosynthesis

Sub-pathway: S-adenosyl-L-methionine from L-methionine
Step 1 of 1: S-adenosylmethionine synthase, gene metK (Bfl252), UniProt Q7VRG5, EC 2.5.1.6
  L-methionine + ATP + H2O = S-adenosyl-L-methionine + phosphate + diphosphate [RHEA:21080]
  Cofactors: Mg(2+), K(+)
  Location: Cytoplasm
  Evidence for the pathway: by sequence model
